EC 4.1.1.131: atrochrysone synthase

Other names: atrochrysone carboxylate decarboxylase
Class: Lyases (EC 4.-.-.-) > Carbon-carbon lyases (EC 4.1.-.-) > Carboxy-lyases (EC 4.1.1.-)
Reaction catalysed:
- (3R)-atrochrysone 2-carboxylate + H(+) = (3R)-atrochrysone + CO2
Rhea reactions: (3R)-atrochrysone 2-carboxylate + H(+) = (3R)-atrochrysone + CO2 (RHEA:64264)
Comments:
- The enzyme was isolated from the mold Aspergillus fumigatus.
- Some organisms that form (3R)-atrochrysone lack the enzyme, in which case the uncatalysed reaction appears to be sufficient.
